Text mining of the figure suggests these Mus musculus genes: Tshr, ac, gs, Gs, Rac1, oel, Ad

Caption: . Sodium iodide symporter gene signaling *The sodium Iodide symporter is a transmembrane protein that plays a crucial role in the uptake of iodine by thyroid cells. The SCL5A5 gene is regulated by the activity of TSH on the sodium iodide symporter upstream enhancer sequence (NUE). In this pathway TSH binding to TSHR stimulates an increase in cyclic AMP (cAMP) levels in the cell. Elevated levels of cAMP lead to the activation of protein kinase-A (PKA) dependent p38/MAPK and PKA-cAMP-response element binding protein (CREB) pathways. The p38/MAPK pathway leads to the recruitment of basic-leucine zipper transcription factors ATF1, and cAMP-response modulator to the nucleus. In the nucleus these transcription factors bind to the cAMP-response element binding sites in the NUE and activating the SCL5A5 gene. PKA can also directly phosphorylate the cAMP-CREB to directly regulate cAMP responsive genes such as TSHR, and SCL5A5. Full activation of the SCL5A5 gene is not reached until the PAX-8 transcription factor bindings to the NUE promoter site. TSH signaling upregulates the transcription and nuclear translocation of the oxidative stress factor Ref-1. Ref-1 activates and recruits PAX-8 to bind to the NUE promoter site, leading to full SCL5A5 gene activity. Inhibition of SCL5A5 activity can also occur due to the elevated levels of cAMP. These elevated levels can trigger activation of the PI3K signaling pathway leading to the downregulation of the SLC5A5 gene.
Paper: A Concise Atlas of Thyroid Cancer Next-Generation Sequencing Panel ThyroSeq v.2. Jorge Alsina, et al. Mol Imaging Radionucl Ther. 2017 Feb;26(Suppl 1):102-117. PMC5283709, F6
Pathway figure: A Concise Atlas of Thyroid Cancer Next-Generation Sequencing Panel ThyroSeq v.2
